Organism: Rhodobacterales
Source: RegPrecise 3
Regulator type: Transcription factor
Regulation mode: repressor
Genomes: Oceanicaulis alexandrii HTCC2633 (42 genes); Hyphomonas neptunium ATCC 15444 (34 genes)
Most common sites: AATGAGATTGATTATCGAA, ATTGCAAATCATTCTTATA, TCTGCAACTCAGTTTCAGT, TCTGCAATTCATTCTCATT, ATTGAGAATGACACGCATT, AGTGCGAAAGATTCTCACT

Regulated gene orthologs, most conserved first:
- piuC2 (putative iron-regulated membrane protein): 2 of 2 genomes (OA2633_04521, HNE_2117)
- nuoA (NADH ubiquinone oxidoreductase chain A (EC 1.6.5.3)): 2 of 2 genomes (OA2633_02911, HNE_1742)
- nuoB (NADH-ubiquinone oxidoreductase chain B (EC 1.6.5.3)): 2 of 2 genomes (OA2633_02906, HNE_1743)
- nuoC (NADH-ubiquinone oxidoreductase chain C (EC 1.6.5.3)): 2 of 2 genomes (OA2633_02901, HNE_1744)
- nuoD (NADH-ubiquinone oxidoreductase chain D (EC 1.6.5.3)): 2 of 2 genomes (OA2633_02891, HNE_1745)
- nuoE (NADH-ubiquinone oxidoreductase chain E (EC 1.6.5.3)): 2 of 2 genomes (OA2633_02886, HNE_1748)
- nuoF (NADH-ubiquinone oxidoreductase chain F (EC 1.6.5.3)): 2 of 2 genomes (OA2633_02881, HNE_1749)
- nuoG (NADH-ubiquinone oxidoreductase chain G (EC 1.6.5.3)): 2 of 2 genomes (OA2633_02876, HNE_1751)
- nuoH (NADH-ubiquinone oxidoreductase chain H (EC 1.6.5.3)): 2 of 2 genomes (OA2633_02871, HNE_1752)
- nuoI (NADH-ubiquinone oxidoreductase chain I (EC 1.6.5.3)): 2 of 2 genomes (OA2633_02866, HNE_1753)
- nuoJ (NADH-ubiquinone oxidoreductase chain J (EC 1.6.5.3)): 2 of 2 genomes (OA2633_02861, HNE_1754)
- nuoK (NADH-ubiquinone oxidoreductase chain K (EC 1.6.5.3)): 2 of 2 genomes (OA2633_02856, HNE_1755)
- nuoL (NADH-ubiquinone oxidoreductase chain L (EC 1.6.5.3)): 2 of 2 genomes (OA2633_02851, HNE_1756)
- nuoM (NADH-ubiquinone oxidoreductase chain M (EC 1.6.5.3)): 2 of 2 genomes (OA2633_02846, HNE_1757)
- nuoN (NADH-ubiquinone oxidoreductase chain N (EC 1.6.5.3)): 2 of 2 genomes (OA2633_02841, HNE_1758)
- birA (Biotin-protein ligase (EC 6.3.4.15)): 2 of 2 genomes (OA2633_02836, HNE_1759)
- coaX (Pantothenate kinase type III, CoaX-like (EC 2.7.1.33)): 2 of 2 genomes (OA2633_02831, HNE_1760)
- mceE (Methylmalonyl-CoA epimerase (EC 5.1.99.1)): 2 of 2 genomes (OA2633_02821, HNE_1762)
- piuC (Iron-uptake factor PiuC): 2 of 2 genomes (OA2633_11590, HNE_1625)
- omp1 (TonB-dependent siderophore receptor): 2 of 2 genomes (OA2633_08069, HNE_2174)
- COG3182 (PepSY-associated TM helix domain protein): 2 of 2 genomes (OA2633_08064, HNE_2173)
- fbpA (Ferric iron ABC transporter, iron-binding protein): 2 of 2 genomes (OA2633_15080, HNE_2693)
- fbpB (Ferric iron ABC transporter, permease protein): 2 of 2 genomes (OA2633_15075, HNE_2694)
- fbpC (Ferric iron ABC transporter, ATP-binding protein): 2 of 2 genomes (OA2633_15070, HNE_2695)
- bfd (Bacterioferritin-associated ferredoxin): 2 of 2 genomes (OA2633_12430, HNE_3075)
- omp3 (TonB-dependent siderophore receptor): 1 of 2 genomes (OA2633_05321)
- piuB (Iron-uptake factor PiuB): 1 of 2 genomes (OA2633_13875)
- bfr (Bacterioferritin): 1 of 2 genomes (OA2633_12420)
- omp6 (TonB-dependent siderophore receptor): 1 of 2 genomes (OA2633_04511)
- hugA (TonB-dependent haemoglobin/transferrin/lactoferrin receptor): 1 of 2 genomes (OA2633_08249)
- hemA (5-aminolevulinate synthase (EC 2.3.1.37)): 1 of 2 genomes (OA2633_01936)
- sdhC (Succinate dehydrogenase cytochrome b-556 subunit): 1 of 2 genomes (OA2633_09259)
- sdhD (Succinate dehydrogenase hydrophobic membrane anchor protein): 1 of 2 genomes (OA2633_09264)
- sdhA (Succinate dehydrogenase flavoprotein subunit (EC 1.3.99.1)): 1 of 2 genomes (OA2633_09269)
- sdhB (Succinate dehydrogenase iron-sulfur protein (EC 1.3.99.1)): 1 of 2 genomes (OA2633_09274)
- OA2633_12920 (Hypothetical protein): 1 of 2 genomes (OA2633_12920)
- omp7 (TonB-dependent siderophore receptor): 1 of 2 genomes (OA2633_12925)
- omp4 (TonB-dependent siderophore receptor): 1 of 2 genomes (HNE_2116)
- omp2 (TonB-dependent siderophore receptor): 1 of 2 genomes (HNE_1653)

Regulog: Fur - Rhodobacterales
Biological process: Iron homeostasis
Effector: Iron ion, (Fe2+)
Regulator family: FUR
